Curated chemical-gene interactions, Comparative Toxicogenomics Database
Organism: Periplaneta americana

Effects on cell and tissue processes:
- the compound results in increased calcium ion import across plasma membrane, in Abdomen, Ganglia, Invertebrate, Neurons (PMID 23632304)
- Bungarotoxins inhibits the reaction [the compound results in increased nicotinic acid receptor activity], in Abdomen, Ganglia, Invertebrate, Neurons (PMID 23632304)
- the compound results in increased nicotinic acid receptor activity, in Abdomen, Ganglia, Invertebrate, Neurons (PMID 23632304)
- Cyclic AMP affects the reaction [the compound results in increased nicotinic acid receptor activity], in Abdomen, Ganglia, Invertebrate, Neurons (PMID 23632304)
- Mecamylamine inhibits the reaction [the compound results in increased nicotinic acid receptor activity], in Abdomen, Ganglia, Invertebrate, Neurons (PMID 23632304)
- Tubocurarine inhibits the reaction [the compound results in increased nicotinic acid receptor activity], in Abdomen, Ganglia, Invertebrate, Neurons (PMID 23632304)

Compound: clothianidin (MeSH C480342)
